Caption: Schematic summary of NF1–RAS–MAPK signaling and adaptive responses observed during prolonged MEK inhibition in NF1 tumor models. Neurofibromin, encoded by NF1, functions as a Ras GTPase–activating protein (RAS-GAP) that promotes conversion of Ras-GTP to Ras-GDP under normal conditions. Loss of NF1 in pNF1 and MPNST cells results in constitutive Ras-GTP and activation of downstream RAF–MEK–ERK and PI3K–AKT signaling pathways. MEK inhibitors (CI-1040, U0126, selumetinib, and binimetinib) suppress ERK phosphorylation downstream of MEK. During prolonged MEK inhibition, sustained ERK suppression is associated with feedback release, leading to increased Ras signaling and adaptive phosphorylation of MEK and AKT. These signaling changes occur in parallel with increased tumor cell–mediated ECM proteolysis in 3D tumor structures. Black solid lines indicate established NF1–RAS–MAPK signaling relationships. Red solid line with blunt bar indicates the site of MEK inhibitor action. Red solid lines with arrows indicate concurrent adaptive phosphorylation during prolonged MEK inhibition
Paper: Prolonged Mitogen-Activated Protein Kinase Kinase (MEK) Inhibition Induces Increase in Proteolysis and Compensatory Phosphorylation of MEK and Protein Kinase B (AKT) in Plexiform Neurofibroma Cells. Kyungmin Ji, et al. Cells. 2026 Mar;15(5). PMC12984194, F5
Pathway figure: Schematic summary of NF1–RAS–MAPK signaling and adaptive responses observed during prolonged MEK inhibition in NF1 tumor models
